Text mining of the figure suggests these Homo sapiens genes: TNF, CSF2, ACTR2, LIFR, OSM, INHBB, KDR, FLT4, CCL19, CCL21, EGF, AMH, CCR2, KIT, FLT3, LTA, IL4, CCL3, LTB, IFNK, FAS, CSF3R, CDA, LEP, SF, CCR3, TSLP, XCL2, IL20, EPO, IL22, EDA, EDAR, IL23R, IL23A, TPO, IL26, AN, LIF, LTBR, BMP7, IL19, IL6

Caption: Significantly differentially expressed genes identified by KEGG that are involved in the cytokine-cytokine receptor interaction signaling pathway. Red boxes indicate upregulated DEGs; Green boxes represent downregulated DEGs; Blue boxes show no changes in expression. (For interpretation of colors used in this figure, please refer to the web version of this article).
Paper: Transcriptome Analysis of Epithelioma Papulosum Cyprini Cells Infected by Reovirus Isolated from Allogynogenetic Silver Crucian Carp. Cui-Yu Ba, et al. Viruses. 2018 Mar;10(3):135. PMC5869528, F10
Pathway figure: Cytokine-cytokine receptor interaction signaling pathway
